Organism: Homo sapiens

Regulation collected from pathway and interaction resources:
1. MYLK (Myosin light chain kinase, smooth muscle) activates [this gene product] [PhosphoSite, REACH, SIGNOR, Sparser, Wang, iPTMnet; PMID 22120626, 30503337, 18166657]
2. PKM (Pyruvate kinase PKM) acts on [this gene product] [PhosphoSite, REACH, RLIMS-P, Sparser; PMID 25412762, 30367676]
3. ROCK2 (Rho-associated protein kinase 2) activates [this gene product] [KEGG-MEDICUS, PhosphoSite, RLIMS-P, Wang; PMID 22120626, 25412762]
4. CDC42BPA (Serine/threonine-protein kinase MRCK alpha) activates [this gene product] [HPRD, HPRD-phos, PhosphoSite, SIGNOR, iPTMnet; PMID 9418861]
5. MYLK3 (Myosin light chain kinase 3) activates [this gene product] [RLIMS-P, Wang; PMID 27735862]
6. PAK2 (Serine/threonine-protein kinase PAK 2) acts on [this gene product] [HPRD, PhosphoPoint; PMID 10047984]
7. ROCK1 (Rho-associated protein kinase 1) activates (majority of sources) or inhibits [this gene product] [KEGG, KEGG-MEDICUS, PhosphoSite, Wang; PMID 12185584]
8. Signalling regulators without a cited paper, each activates (majority of sources) or inhibits [this gene product]: CD163 [KEGG]
9. Signalling regulators without a cited paper, each activates [this gene product]: CIT, GATA4, MYLK2, NFATC1, NKX2-5 [Wang]; MYLK4 [KEGG]
10. Signalling regulators without a cited paper, each inhibits [this gene product]: PPP1CA, PPP1CB, PPP1CC, PPP1R12B [Wang]
11. Signalling regulators without a cited paper, each inhibits (majority of sources) or activates [this gene product]: PPP1R12A [KEGG, Wang]
12. AR (Androgen receptor) regulates transcription of [this gene product] [HTRIdb; PMID 20610535]
13. FOS (Protein c-Fos) represses transcription of [this gene product] [ExTRI, NTNU.Curated, PAZAR, DoRothEA confidence D; PMID 1559244]
14. NKX2-5 (Homeobox protein Nkx-2.5) induces transcription of [this gene product] [SIGNOR; PMID 9043061]
15. NR2F2 (COUP transcription factor 2) represses transcription of [this gene product] [Pavlidis2021; PMID 23725765]
16. SRF (Serum response factor) induces transcription of [this gene product] [ENCODE-distal, ExTRI, NTNU.Curated; PMID 15492011]
17. USF1 (Upstream stimulatory factor 1) induces transcription of [this gene product] [ENCODE-distal, ExTRI, NTNU.Curated; PMID 7935447]
18. Phosphorylation at Ser15 by ROCK2 [PhosphoSite, RLIMS-P; PMID 25412762]; MYLK [PhosphoSite, REACH; PMID 22120626]
19. Phosphorylation at Ser19 by CDC42BPA [HPRD, KEA, PhosphoSite, SIGNOR; PMID 9418861]; ROCK1 [KEA; PMID 12185584]
20. Phosphorylation at Tyr118 by PKM [PhosphoSite, REACH, RLIMS-P, Sparser; PMID 25412762, 30367676]
21. Binding partners, no direction known: LRSAM1 [HPRD, SPIKE; PMID 16169070, 16713569]; MYOC [HPRD, IntAct, SPIKE; PMID 11773029, 16189514]; PPP1R12C [HPRD, SPIKE; PMID 11399775, 16189514]; USP6 [HPRD, IntAct, Lit-BM-17; PMID 16555005]

Intercellular roles and location: intracellular
NetPath pathways: Tumor necrosis factor (TNF) alpha

Target: MYL2
Identifier: P10916
Protein name: Myosin regulatory light chain 2, ventricular/cardiac muscle isoform